Kinetic measurements of one enzymatic reaction
Enterococcus faecalis: Phosphotransferases with an alcohol group as acceptor (EC 2.7.1), aacA-aphD (P0A0C2). Source: Prodigious substrate specificity of AAC(6')-APH(2''), an aminoglycoside antibiotic resistance determinant in enterococci and staphylococci (PMID 10021417).
  - forward direction; rate law Michaelis-Menten; recombinant; pH 8; concentration(ATP) 0.001 M, concentration(unknown compound) 0.02 mg/ml, Km(Isepamicin) 0.000197 ± 4.4e-05 M, kcat 0.59 ± 0.04 s^-1, kcat/Km(Isepamicin) 3000 M^-1 s^-1

Reaction: ATP + Isepamicin <-> ADP + Isepamicin phosphate (SABIO-RK)